Organism: Homo sapiens
Source: CORUM
Cell line: COS7 cells
Purification: fluorescent resonance energy transfer; confocal microscopy
Reference: PMID 34361094

Subunits (2):
- DRD2 (dopamine receptor D2): D(2) dopamine receptor
- GPR143 (G protein-coupled receptor 143): G-protein coupled receptor 143

Complex: DRD2(short)-GPR143 complex
A new interaction partner for DRD2 and DRD3 was identified, the orphan receptor G protein-coupled receptor 143 (GPR143), an atypical GPCR that plays multiple roles in pigment cells and is expressed in several regions of the brain. Previous studies demonstrated that pimozide, a DRD2 and DRD3 antagonist, also modulates activity of the orphan receptor GPR143. The DRs and GPR143 colocalize and interact at intracellular membranes. Co-expression of wildtype GPR143 resulted in a 57% and 67% decrease in DRD2 and DRD3 activity, respectively, as determined by beta-Arrestin recruitment assay. GPR143-DR dimerization may negatively modulate DR activity by changing affinity for dopamine or delaying delivery of the DRs to the plasma membrane (PMID: 34361094). DRD2 is alternatively spliced, the variant in this complex is DRD2(short).
Functions: G protein-coupled receptor signaling pathway; G protein-coupled dopamine receptor signaling pathway
